Curated chemical-gene interactions, Comparative Toxicogenomics Database
Organism: Homo sapiens

The compound results in increased activity of protein:
- ESR1 (PMID 29066353)

Interactions in context:
- the compound affects the reaction [Estradiol results in increased activity of ESR1 protein] (PMID 29066353)

Compound: 4-(3',5'-dimethyl 3'-heptyl)phenol (MeSH C492397)
